Pathway: phospholipid metabolism
Organism: Streptococcus gordonii (strain Challis / ATCC 35105 / BCRC 15272 / CH1 / DL1 / V288)

Class: Lipid metabolism

Member: Phosphate acyltransferase, gene plsX (SGO_0032), UniProt A8AU94, EC 2.3.1.274
  a fatty acyl-[ACP] + phosphate = an acyl phosphate + holo-[ACP] [RHEA:42292]
  Location: Cytoplasm
  Evidence for the pathway: by sequence model
Member: Glycerol-3-phosphate acyltransferase, gene plsY (SGO_1246), UniProt Q9X972, EC 2.3.1.275
  an acyl phosphate + sn-glycerol 3-phosphate = a 1-acyl-sn-glycero-3-phosphate + phosphate [RHEA:34075]
  Location: Cell membrane; Multi-pass membrane protein
  Function: Catalyzes the transfer of an acyl group from acyl-phosphate (acyl-PO(4)) to glycerol-3-phosphate (G3P) to form lysophosphatidic acid (LPA). This enzyme utilizes acyl-phosphate as fatty acyl donor, but not acyl-CoA or acyl-ACP.
  Evidence for the pathway: by sequence model
